# S-adenosyl-L-methionine:histone-L-lysine N6-methyltransferase
KEGG reaction R03938

## Equation
S-Adenosyl-L-methionine + Histone-L-lysine <=> S-Adenosyl-L-homocysteine + Histone N6-methyl-L-lysine

## Compounds
  S-Adenosyl-L-methionine (C00019, C15H22N6O5S)
  S-Adenosyl-L-homocysteine (C00021, C14H20N6O5S)
  Histone-L-lysine (C02415, C7H13N3O2R2)
  Histone N6-methyl-L-lysine (C03702, C8H15N3O2R2)

## Substrate-product pairs
  S-Adenosyl-L-methionine / S-Adenosyl-L-homocysteine (RC00003)
  Histone-L-lysine / Histone N6-methyl-L-lysine (RC00060)

## Cross-references
  RHEA: 10027
